Recon3D flux-consistent model: Transport, mitochondrial (part 1 of 3)
Organism: Homo sapiens
453 reactions and 49 genes.

1. 5-Glutamyl-10Fthf Transport, Mitochondrial (10FTHF5GLUtm)
   10-Formyltetrahydrofolate-[Glu](5) [mitochondrion] -> 10-Formyltetrahydrofolate-[Glu](5) [cytosol]
   Evidence: PMID 11375437
   Note: mechanism is unknown IT

2. 6-Glutamyl-10Fthf Transport, Mitochondrial (10FTHF6GLUtm)
   10-Formyltetrahydrofolate-[Glu](6) [mitochondrion] -> 10-Formyltetrahydrofolate-[Glu](6) [cytosol]
   Evidence: PMID 11375437
   Note: mechanism is unknown IT

3. 7-Glutamyl-10Fthf Transport, Mitochondrial (10FTHF7GLUtm)
   10-Formyltetrahydrofolate-[Glu](7) [mitochondrion] -> 10-Formyltetrahydrofolate-[Glu](7) [cytosol]
   Evidence: PMID 11375437
   Note: mechanism is unknown IT

4. 10-Formyltetrahydrofolate Mitochondrial Transport via Diffusion (10FTHFtm)
   10-Formyltetrahydrofolate [cytosol] <-> 10-Formyltetrahydrofolate [mitochondrion]
   Evidence: PMID 11375437

5. 11-Deoxycortisol Intracellular Transport (11DOCRTSLtm)
   11-Deoxycortisol [cytosol] <-> 11-Deoxycortisol [mitochondrion]
   Note: unknown mechanism NJ

6. 11-Deoxycorticosterone Intracellular Transport (11DOCRTSTRNtm)
   11-Deoxycorticosterone [cytosol] <-> 11-Deoxycorticosterone [mitochondrion]
   Note: unknown mechanism NJ

7. 24, 25-Dihydroxyvitamin D2 Transport from Mitochondria (24_25DHVITD2tm)
   24R,25-Dihyoxyvitamin D2 [mitochondrion] -> 24R,25-Dihyoxyvitamin D2 [cytosol]

8. 24, 25-Dihydroxyvitamin D3 Transport from Mitochondria (24_25DHVITD3tm)
   (24R)-24,25-Dihydroxycalciol [mitochondrion] -> (24R)-24,25-Dihydroxycalciol [cytosol]

9. 25-Hydroxyvitamin D2 Transport in Mitochondria (25HVITD2tin_m)
   25-Hydroxyvitamin D2 [cytosol] -> 25-Hydroxyvitamin D2 [mitochondrion]

10. 25-Hydroxyvitamin D3 Transport in Mitochondria (25HVITD3tin_m)
   Calcidiol [cytosol] -> Calcidiol [mitochondrion]

11. 3-Amino-Isobutyrate Transport, Mitochondrial (3AIBtmi)
   (S)-3-Aminoisobutyric Acid [mitochondrion] -> (S)-3-Aminoisobutyric Acid [cytosol]
   Genes: ABAT or ABAT

12. 3-Methyl-2-Oxobutanoate Mitochondrial Transport via Proton Symport (3MOBt2im)
   Proton [cytosol] + 3-Methyl-2-Oxobutanoate [cytosol] -> Proton [mitochondrion] + 3-Methyl-2-Oxobutanoate [mitochondrion]
   Evidence: PMID 8428987

13. 3-Methyl-2-Oxopentanoate Mitochondrial Transport via Proton Symport (3MOPt2im)
   Proton [cytosol] + 3-Methyl-2-Oxopentanoate [cytosol] -> Proton [mitochondrion] + 3-Methyl-2-Oxopentanoate [mitochondrion]
   Evidence: PMID 8428987

14. 4-Aminobutanoate Mitochondrial Transport via Diffusion (4ABUTtm)
   4-Aminobutanoate [cytosol] <-> 4-Aminobutanoate [mitochondrion]
   Evidence: PMID 10407778

15. 4-Methyl-2-Oxopentanoate Mitochondrial Transport via Proton Symport (4MOPt2im)
   Proton [cytosol] + 4-Methyl-2-Oxopentanoate [cytosol] -> Proton [mitochondrion] + 4-Methyl-2-Oxopentanoate [mitochondrion]
   Evidence: PMID 8428987

16. 4-Methylpentanal Transport, Mitochondrial (4MPTNLtm)
   4-Methylpentanal [cytosol] <-> 4-Methylpentanal [mitochondrion]
   Evidence: PMID 8428987

17. 5-Glutamyl-Thf Transport, M Mitochondrial (5THFtm)
   Pentaglutamyl Folate (Thf) [mitochondrion] -> Pentaglutamyl Folate (Thf) [cytosol]
   Evidence: PMID 11375437
   Note: unknown mechanism. IT

18. 6-Glutamyl-Dhf Transport, M Mitochondrial (6DHFtm)
   Hexaglutamyl Folate (Dhf) [mitochondrion] -> Hexaglutamyl Folate (Dhf) [cytosol]
   Evidence: PMID 11375437
   Note: unknown mechanism. IT

19. 6-Glutamyl-Thf Transport, M Mitochondrial (6THFtm)
   Hexaglutamyl Folate (Thf) [mitochondrion] -> Hexaglutamyl Folate (Thf) [cytosol]
   Evidence: PMID 11375437
   Note: unknown mechanism. IT

20. 7-Glutamyl-Dhf Transport, M Mitochondrial (7DHFtm)
   Heptaglutamyl Folate (Dhf) [mitochondrion] -> Heptaglutamyl Folate (Dhf) [cytosol]
   Evidence: PMID 11375437
   Note: unknown mechanism. IT

21. 7-Glutamyl-Thf Transport, M Mitochondrial (7THFtm)
   Heptaglutamyl Folate (Thf) [mitochondrion] -> Heptaglutamyl Folate (Thf) [cytosol]
   Evidence: PMID 11375437
   Note: unknown mechanism. IT

22. Aminoacetone Transport, Mitochondrial (AACTtm)
   Ammonioacetone [mitochondrion] -> Ammonioacetone [cytosol]

23. Acetoacetate Mitochondrial Transport via H+ Symport (ACACt2m)
   Proton [cytosol] + Acetoacetate [cytosol] <-> Proton [mitochondrion] + Acetoacetate [mitochondrion]
   Genes: SLC16A1
   Evidence: PMID 28726, 627555
   Note: IT, TDV changed name from "tm2" to "t2m" - NCD

24. Acetaldehyde Mitochondrial Diffusion (ACALDtm)
   Acetaldehyde [mitochondrion] <-> Acetaldehyde [cytosol]
   Evidence: PMID 9028626

25. Acetone Mitochondrial Transport via Proton Symport (ACETONEt2m)
   Proton [cytosol] + Acetone [cytosol] <-> Proton [mitochondrion] + Acetone [mitochondrion]
   Genes: SLC16A1

26. Free Diffusion (r0927)
   Acetone [mitochondrion] -> Acetone [extracellular space]
   Evidence: PMID 4358819

27. O-Acetylcarnintine Transport into Mitochondria via Diffusion (ACRNtm)
   O-Acetylcarnitine [cytosol] <-> O-Acetylcarnitine [mitochondrion]
   Genes: SLC25A20
   Evidence: PMID 14598172, 977593

28. Mitochondrial Carrier (Mc) Tcdb:2.A.29.8.3 (r2433)
   O-Acetylcarnitine [cytosol] + L-Carnitine [mitochondrion] <-> O-Acetylcarnitine [mitochondrion] + L-Carnitine [cytosol]
   Genes: SLC25A20
   Evidence: PMID 14598172, 1735445, 18406340, 1988962, 2351134, 2355017, 6361812, 7892212, 8132483

29. L-Carnitine Transport Out of Mitochondria via Diffusion (CRNtim)
   L-Carnitine [mitochondrion] <-> L-Carnitine [cytosol]
   Genes: SLC25A20
   Evidence: PMID 14598172

30. Facilitated Diffusion (r1001)
   L-Carnitine [cytosol] + Palmitoleoyl-Carnitine [mitochondrion] <-> L-Carnitine [mitochondrion] + Palmitoleoyl-Carnitine [cytosol]
   Evidence: PMID 14598172, 1735445, 18406340, 1988962, 2351134, 2355017, 6361812, 7892212, 8132483

31. Facilitated Diffusion (r1005)
   L-Carnitine [cytosol] + Malonyl-Carnitin [mitochondrion] <-> L-Carnitine [mitochondrion] + Malonyl-Carnitin [cytosol]
   Evidence: PMID 14598172, 1735445, 18406340, 1988962, 2351134, 2355017, 6361812, 7892212, 8132483

32. Mitochondrial Carrier (Mc) Tcdb:2.A.29.8.3 (r2434)
   L-Carnitine [mitochondrion] + Octanoyl Carnitine [cytosol] <-> L-Carnitine [cytosol] + Octanoyl Carnitine [mitochondrion]
   Genes: SLC25A20
   Evidence: PMID 14598172, 1735445, 18406340, 1988962, 2351134, 2355017, 6361812, 7892212, 8132483

33. Facilitated Diffusion (r1008)
   L-Carnitine [cytosol] + C20:4 Carnitine [peroxisome] -> C20:4 Carnitine [cytosol] + L-Carnitine [peroxisome]
   Evidence: PMID 14598172, 1735445, 18406340, 1988962, 2351134, 2355017, 6361812, 7892212, 8132483

34. HMR 2757 (HMR_2757)
   L-Carnitine [cytosol] + C20:4 Carnitine [mitochondrion] <-> L-Carnitine [mitochondrion] + C20:4 Carnitine [cytosol]
   Genes: SLC22A9 or SLC22A1 or SLC25A20 or SLC25A29 or SLC22A4

35. Mitochondrial Carrier (Mc) Tcdb:2.A.29.8.3 (r2435)
   L-Carnitine [mitochondrion] + L-Palmitoylcarnitine [cytosol] <-> L-Carnitine [cytosol] + L-Palmitoylcarnitine [mitochondrion]
   Genes: SLC25A20
   Evidence: PMID 14598172, 1735445, 18406340, 1988962, 2351134, 2355017, 6361812, 7892212, 8132483

36. Mitochondrial Carrier (Mc) Tcdb:2.A.29.8.3 (r2436)
   L-Carnitine [mitochondrion] + L-Oleoylcarnitine [cytosol] <-> L-Carnitine [cytosol] + L-Oleoylcarnitine [mitochondrion]
   Genes: SLC25A20
   Evidence: PMID 14598172, 1735445, 18406340, 1988962, 2351134, 2355017, 6361812, 7892212, 8132483

37. Mitochondrial Carrier (Mc) Tcdb:2.A.29.8.3 (r2437)
   L-Carnitine [mitochondrion] + O-Propanoylcarnitine [cytosol] <-> L-Carnitine [cytosol] + O-Propanoylcarnitine [mitochondrion]
   Genes: SLC25A20
   Evidence: PMID 14598172, 1735445, 18406340, 1988962, 2351134, 2355017, 6361812, 7892212, 8132483

38. Mitochondrial Carrier (Mc) Tcdb:2.A.29.8.3 (r2438)
   L-Carnitine [mitochondrion] + Butyryl Carnitine [cytosol] <-> L-Carnitine [cytosol] + Butyryl Carnitine [mitochondrion]
   Genes: SLC25A20
   Evidence: PMID 14598172, 1735445, 18406340, 1988962, 2351134, 2355017, 6361812, 7892212, 8132483

39. Transport of Bytyrylcarnitine into Mitochondrial Matrix (C4tmc)
   Butyryl Carnitine [cytosol] <-> Butyryl Carnitine [mitochondrion]
   Genes: SLC25A20

40. Transport of Hexadecenoate (N-C16:1) via Carnitine Antiport, Mitochondrial (r2514m)
   L-Carnitine [mitochondrion] + Hexadecenoate (N-C16:1) [cytosol] <-> L-Carnitine [cytosol] + Hexadecenoate (N-C16:1) [mitochondrion]
   Evidence: PMID 22041191
   Note: taken from adipocyte model

41. HMR 2603 (HMR_2603)
   L-Carnitine [cytosol] + Dodecanoylcarnitine [mitochondrion] <-> L-Carnitine [mitochondrion] + Dodecanoylcarnitine [cytosol]
   Genes: SLC22A9 or SLC22A1 or SLC25A20 or SLC25A29 or SLC22A4

42. Carnitine O-Acetyltransferase (HMR_2604), EC 2.3.1.7
   Coenzyme A + Dodecanoylcarnitine <-> L-Carnitine + Lauroyl Coenzyme A  (mitochondrion)
   Genes: CRAT or CPT2

43. HMR 2609 (HMR_2609)
   L-Carnitine [cytosol] + Tetradecanoylcarnitine [mitochondrion] <-> L-Carnitine [mitochondrion] + Tetradecanoylcarnitine [cytosol]
   Genes: SLC22A9 or SLC22A1 or SLC25A20 or SLC25A29 or SLC22A4

44. Carnitine O-Acetyltransferase (HMR_2610), EC 2.3.1.7
   Coenzyme A + Tetradecanoylcarnitine <-> L-Carnitine + Myristoyl Coenzyme A  (mitochondrion)
   Genes: CRAT or CPT2

45. HMR_2612
   L-Carnitine [cytosol] + Tetradecenoylcarnitine(5) [mitochondrion] <-> L-Carnitine [mitochondrion] + Tetradecenoylcarnitine(5) [cytosol]
   Genes: SLC22A9 or SLC22A1 or SLC25A20 or SLC25A29 or SLC22A4

46. Carnitine O-Acetyltransferase (HMR_2613), EC 2.3.1.7
   2 Proton + L-Carnitine + 9E-Tetradecenoyl Coenzyme A <-> Coenzyme A + Tetradecenoylcarnitine(5)  (mitochondrion)
   Genes: CRAT or CPT2

47. HMR 2621 (HMR_2621)
   L-Carnitine [cytosol] + Tetradecenoylcarnitine(9) [mitochondrion] <-> L-Carnitine [mitochondrion] + Tetradecenoylcarnitine(9) [cytosol]
   Genes: SLC22A9 or SLC22A1 or SLC25A20 or SLC25A29 or SLC22A4

48. Carnitine O-Acetyltransferase (HMR_2622), EC 2.3.1.7
   L-Carnitine + 5Z-Tetradecenoyl Coenzyme A <-> Coenzyme A + Tetradecenoylcarnitine(9)  (mitochondrion)
   Genes: CRAT or CPT2

49. HMR 2624 (HMR_2624)
   L-Carnitine [cytosol] + Pentadecanoylcarnitine [mitochondrion] <-> L-Carnitine [mitochondrion] + Pentadecanoylcarnitine [cytosol]
   Genes: SLC22A9 or SLC22A1 or SLC25A20 or SLC25A29 or SLC22A4

50. HMR 2634 (HMR_2634)
   L-Carnitine [cytosol] + Trans-Hexadec-2-Enoyl Carnitine [mitochondrion] <-> L-Carnitine [mitochondrion] + Trans-Hexadec-2-Enoyl Carnitine [cytosol]
   Genes: SLC22A9 or SLC22A1 or SLC25A20 or SLC25A29 or SLC22A4

51. Carnitine O-Acetyltransferase (HMR_2635), EC 2.3.1.7
   L-Carnitine + 7Z-Hexadecenoyl Coenzyme A <-> Coenzyme A + Trans-Hexadec-2-Enoyl Carnitine  (mitochondrion)
   Genes: CRAT or CPT2

52. HMR 2644 (HMR_2644)
   L-Carnitine [cytosol] + Heptadecanoylcarnitine [mitochondrion] <-> L-Carnitine [mitochondrion] + Heptadecanoylcarnitine [cytosol]
   Genes: SLC22A9 or SLC22A1 or SLC25A20 or SLC25A29 or SLC22A4

53. HMR 2649 (HMR_2649)
   L-Carnitine [cytosol] + Heptadecenoylcarnitine(7) [mitochondrion] <-> L-Carnitine [mitochondrion] + Heptadecenoylcarnitine(7) [cytosol]
   Genes: SLC22A9 or SLC22A1 or SLC25A20 or SLC25A29 or SLC22A4

54. Carnitine O-Acetyltransferase (HMR_2650), EC 2.3.1.7
   L-Carnitine + 10Z-Heptadecenoyl Coenzyme A <-> Coenzyme A + Heptadecenoylcarnitine(7)  (mitochondrion)
   Genes: CRAT or CPT2

55. HMR 2652 (HMR_2652)
   L-Carnitine [cytosol] + Heptadecenoylcarnitine(8) [mitochondrion] <-> L-Carnitine [mitochondrion] + Heptadecenoylcarnitine(8) [cytosol]
   Genes: SLC22A9 or SLC22A1 or SLC25A20 or SLC25A29 or SLC22A4

56. Carnitine O-Acetyltransferase (HMR_2653), EC 2.3.1.7
   L-Carnitine + 9Z-Heptadecenoyl Coenzyme A <-> Coenzyme A + Heptadecenoylcarnitine(8)  (mitochondrion)
   Genes: CRAT or CPT2

57. HMR_2655
   L-Carnitine [cytosol] + O-Octadecanoyl-R-Carnitine [mitochondrion] <-> L-Carnitine [mitochondrion] + O-Octadecanoyl-R-Carnitine [cytosol]
   Genes: SLC22A9 or SLC22A1 or SLC25A20 or SLC25A29 or SLC22A4

58. Carnitine O-Acetyltransferase (HMR_2659), EC 2.3.1.7
   L-Carnitine + 13Z-Octadecenoyl Coenzyme A <-> Coenzyme A + L-Oleoylcarnitine  (mitochondrion)
   Genes: CRAT or CPT2

59. HMR 2661 (HMR_2661)
   L-Carnitine [cytosol] + Octadecenoylcarnitine(7) [mitochondrion] <-> L-Carnitine [mitochondrion] + Octadecenoylcarnitine(7) [cytosol]
   Genes: SLC22A9 or SLC22A1 or SLC25A20 or SLC25A29 or SLC22A4

60. Carnitine O-Acetyltransferase (HMR_2662), EC 2.3.1.7
   Coenzyme A + Octadecenoylcarnitine(7) <-> L-Carnitine + 11Z-Octadecenoyl Coenzyme A  (mitochondrion)
   Genes: CRAT or CPT2

61. HMR 2667 (HMR_2667)
   L-Carnitine [mitochondrion] + Elaidic carnitine [cytosol] <-> L-Carnitine [cytosol] + Elaidic carnitine [mitochondrion]
   Genes: SLC22A9 or SLC22A1 or SLC25A20 or SLC25A29 or SLC22A4

62. HMR 2670 (HMR_2670)
   L-Carnitine [cytosol] + Octadecenoylcarnitine(11) [mitochondrion] <-> L-Carnitine [mitochondrion] + Octadecenoylcarnitine(11) [cytosol]
   Genes: SLC22A9 or SLC22A1 or SLC25A20 or SLC25A29 or SLC22A4

63. Carnitine O-Acetyltransferase (HMR_2668), EC 2.3.1.7
   L-Carnitine + 9E-Octadecenoic Acid <-> Coenzyme A + Elaidic carnitine  (mitochondrion)
   Genes: CRAT or CPT2

64. Carnitine O-Acetyltransferase (HMR_2671), EC 2.3.1.7
   L-Carnitine + 7Z-Octadecenoyl Coenzyme A <-> Coenzyme A + Octadecenoylcarnitine(11)  (mitochondrion)
   Genes: CRAT or CPT2

65. HMR 2673 (HMR_2673)
   L-Carnitine [mitochondrion] + 6Z,9Z-Octadecadienoylcarnitine [cytosol] <-> L-Carnitine [cytosol] + 6Z,9Z-Octadecadienoylcarnitine [mitochondrion]
   Genes: SLC22A9 or SLC22A1 or SLC25A20 or SLC25A29 or SLC22A4

66. HMR 2676 (HMR_2676)
   L-Carnitine [cytosol] + Nonadecanoylcarnitine [mitochondrion] <-> L-Carnitine [mitochondrion] + Nonadecanoylcarnitine [cytosol]
   Genes: SLC22A9 or SLC22A1 or SLC25A20 or SLC25A29 or SLC22A4

67. Carnitine O-Acetyltransferase (HMR_2677), EC 2.3.1.7
   Coenzyme A + Nonadecanoylcarnitine <-> L-Carnitine + Nonadecanoyl Coenzyme A  (mitochondrion)
   Genes: CRAT or CPT2

68. HMR 2679 (HMR_2679)
   L-Carnitine [cytosol] + Eicosanoylcarnitine [mitochondrion] <-> L-Carnitine [mitochondrion] + Eicosanoylcarnitine [cytosol]
   Genes: SLC22A9 or SLC22A1 or SLC25A20 or SLC25A29 or SLC22A4

69. HMR 2682 (HMR_2682)
   L-Carnitine [cytosol] + Eicosenoylcarnitine(7) [mitochondrion] <-> L-Carnitine [mitochondrion] + Eicosenoylcarnitine(7) [cytosol]
   Genes: SLC22A9 or SLC22A1 or SLC25A20 or SLC25A29 or SLC22A4

70. Carnitine O-Acetyltransferase (HMR_2683), EC 2.3.1.7
   L-Carnitine + 13Z-Eicosenoyl Coenzyme A <-> Coenzyme A + Eicosenoylcarnitine(7)  (mitochondrion)
   Genes: CRAT or CPT2

71. HMR 2685 (HMR_2685)
   L-Carnitine [cytosol] + Eicosenoylcarnitine(9) [mitochondrion] <-> L-Carnitine [mitochondrion] + Eicosenoylcarnitine(9) [cytosol]
   Genes: SLC22A9 or SLC22A1 or SLC25A20 or SLC25A29 or SLC22A4

72. Carnitine O-Acetyltransferase (HMR_2686), EC 2.3.1.7
   L-Carnitine + 11Z-Eicosenoyl Coenzyme A <-> Coenzyme A + Eicosenoylcarnitine(9)  (mitochondrion)
   Genes: CRAT or CPT2

73. HMR 2688 (HMR_2688)
   L-Carnitine [cytosol] + Eicosenoylcarnitine(11) [mitochondrion] <-> L-Carnitine [mitochondrion] + Eicosenoylcarnitine(11) [cytosol]
   Genes: SLC22A9 or SLC22A1 or SLC25A20 or SLC25A29 or SLC22A4

74. Carnitine O-Acetyltransferase (HMR_2689), EC 2.3.1.7
   L-Carnitine + 9Z-Eicosenoyl Coenzyme A <-> Coenzyme A + Eicosenoylcarnitine(11)  (mitochondrion)
   Genes: CRAT or CPT2

75. HMR 2691 (HMR_2691)
   L-Carnitine [mitochondrion] + 8Z,11Z-Eicosadienoylcarnitine [cytosol] <-> L-Carnitine [cytosol] + 8Z,11Z-Eicosadienoylcarnitine [mitochondrion]
   Genes: SLC22A9 or SLC22A1 or SLC25A20 or SLC25A29 or SLC22A4

76. Carnitine O-Acetyltransferase (HMR_2692), EC 2.3.1.7
   L-Carnitine + 8Z,11Z-Eicosadienoyl Coenzyme A <-> Coenzyme A + 8Z,11Z-Eicosadienoylcarnitine  (mitochondrion)
   Genes: CRAT or CPT2

77. HMR 2695 (HMR_2695)
   L-Carnitine [mitochondrion] + 5Z,8Z,11Z-Eicosatrienoylcarnitine [cytosol] <-> L-Carnitine [cytosol] + 5Z,8Z,11Z-Eicosatrienoylcarnitine [mitochondrion]
   Genes: SLC22A9 or SLC22A1 or SLC25A20 or SLC25A29 or SLC22A4

78. Carnitine O-Acetyltransferase (HMR_2697), EC 2.3.1.7
   L-Carnitine + 5Z,8Z,11Z-Eicosatrienoyl Coenzyme A <-> Coenzyme A + 5Z,8Z,11Z-Eicosatrienoylcarnitine  (mitochondrion)
   Genes: CRAT or CPT2

79. HMR 2700 (HMR_2700)
   L-Carnitine [cytosol] + Heneicosanoylcarnitine [mitochondrion] <-> L-Carnitine [mitochondrion] + Heneicosanoylcarnitine [cytosol]
   Genes: SLC22A9 or SLC22A1 or SLC25A20 or SLC25A29 or SLC22A4

80. Carnitine O-Acetyltransferase (HMR_2701), EC 2.3.1.7
   Coenzyme A + Heneicosanoylcarnitine <-> L-Carnitine + Heneicosanoyl Coenzyme A  (mitochondrion)
   Genes: CRAT or CPT2

81. HMR 2703 (HMR_2703)
   L-Carnitine [cytosol] + Docosanoylcarnitine [mitochondrion] <-> L-Carnitine [mitochondrion] + Docosanoylcarnitine [cytosol]
   Genes: SLC22A9 or SLC22A1 or SLC25A20 or SLC25A29 or SLC22A4

82. Carnitine O-Acetyltransferase (HMR_2704), EC 2.3.1.7
   Coenzyme A + Docosanoylcarnitine <-> L-Carnitine + Docosanoyl Coenzyme A  (mitochondrion)
   Genes: CRAT or CPT2

83. HMR 2706 (HMR_2706)
   L-Carnitine [cytosol] + Docosenoylcarnitine [mitochondrion] <-> L-Carnitine [mitochondrion] + Docosenoylcarnitine [cytosol]
   Genes: SLC22A9 or SLC22A1 or SLC25A20 or SLC25A29 or SLC22A4

84. Carnitine O-Acetyltransferase (HMR_2707), EC 2.3.1.7
   L-Carnitine + Docosenoyl Coenzyme A <-> Coenzyme A + Docosenoylcarnitine  (mitochondrion)
   Genes: CRAT or CPT2

85. HMR 2709 (HMR_2709)
   L-Carnitine [cytosol] + Docosenoylcarnitine(11) [mitochondrion] <-> L-Carnitine [mitochondrion] + Docosenoylcarnitine(11) [cytosol]
   Genes: SLC22A9 or SLC22A1 or SLC25A20 or SLC25A29 or SLC22A4

86. Carnitine O-Acetyltransferase (HMR_2710), EC 2.3.1.7
   L-Carnitine + 11Z-Docosenoyl Coenzyme A <-> Coenzyme A + Docosenoylcarnitine(11)  (mitochondrion)
   Genes: CRAT or CPT2

87. HMR 2712 (HMR_2712)
   L-Carnitine [cytosol] + Octadecatrienoylcarnitine [mitochondrion] <-> L-Carnitine [mitochondrion] + Octadecatrienoylcarnitine [cytosol]
   Genes: SLC22A9 or SLC22A1 or SLC25A20 or SLC25A29 or SLC22A4

88. Carnitine O-Acetyltransferase (HMR_2713), EC 2.3.1.7
   Coenzyme A + Octadecatrienoylcarnitine <-> L-Carnitine + Alpha-Linolenoyl Coenzyme A  (mitochondrion)
   Genes: CRAT or CPT2

89. HMR 2715 (HMR_2715)
   L-Carnitine [mitochondrion] + 6Z,9Z,12Z,15Z-Octadecatetraenoylcarnitine [cytosol] <-> L-Carnitine [cytosol] + 6Z,9Z,12Z,15Z-Octadecatetraenoylcarnitine [mitochondrion]
   Genes: SLC22A9 or SLC22A1 or SLC25A20 or SLC25A29 or SLC22A4

90. HMR 2718 (HMR_2718)
   L-Carnitine [mitochondrion] + 8Z,11Z,14Z,17Z-Eicosatetraenoylcarnitine [cytosol] <-> L-Carnitine [cytosol] + 8Z,11Z,14Z,17Z-Eicosatetraenoylcarnitine [mitochondrion]
   Genes: SLC22A9 or SLC22A1 or SLC25A20 or SLC25A29 or SLC22A4

91. HMR 2722 (HMR_2722)
   L-Carnitine [mitochondrion] + 5Z,8Z,11Z,14Z,17Z-Eicosapentaenoylcarnitine [cytosol] <-> L-Carnitine [cytosol] + 5Z,8Z,11Z,14Z,17Z-Eicosapentaenoylcarnitine [mitochondrion]
   Genes: SLC22A9 or SLC22A1 or SLC25A20 or SLC25A29 or SLC22A4

92. HMR 2727 (HMR_2727)
   L-Carnitine [mitochondrion] + 7Z,10Z,13Z,16Z,19Z-Docosapentaenoylcarnitine [cytosol] <-> L-Carnitine [cytosol] + 7Z,10Z,13Z,16Z,19Z-Docosapentaenoylcarnitine [mitochondrion]
   Genes: SLC22A9 or SLC22A1 or SLC25A20 or SLC25A29 or SLC22A4

93. HMR 2731 (HMR_2731)
   L-Carnitine [cytosol] + Docosahexaenoylcarnitine [mitochondrion] <-> L-Carnitine [mitochondrion] + Docosahexaenoylcarnitine [cytosol]
   Genes: SLC22A9 or SLC22A1 or SLC25A20 or SLC25A29 or SLC22A4

94. HMR 2734 (HMR_2734)
   L-Carnitine [mitochondrion] + 11Z,14Z,17Z-Eicosatrienoylcarnitine [cytosol] <-> L-Carnitine [cytosol] + 11Z,14Z,17Z-Eicosatrienoylcarnitine [mitochondrion]
   Genes: SLC22A9 or SLC22A1 or SLC25A20 or SLC25A29 or SLC22A4

95. Carnitine O-Acetyltransferase (HMR_2735), EC 2.3.1.7
   L-Carnitine + 11Z,14Z,17Z-Eicosatrienoyl Coenzyme A <-> Coenzyme A + 11Z,14Z,17Z-Eicosatrienoylcarnitine  (mitochondrion)
   Genes: CRAT or CPT2

96. HMR 2737 (HMR_2737)
   L-Carnitine [mitochondrion] + 13Z,16Z,19Z-Docosatrienoylcarnitine [cytosol] <-> L-Carnitine [cytosol] + 13Z,16Z,19Z-Docosatrienoylcarnitine [mitochondrion]
   Genes: SLC22A9 or SLC22A1 or SLC25A20 or SLC25A29 or SLC22A4

97. Carnitine O-Acetyltransferase (HMR_2738), EC 2.3.1.7
   L-Carnitine + 13Z,16Z,19Z-Docosatrienoyl Coenzyme A <-> Coenzyme A + 13Z,16Z,19Z-Docosatrienoylcarnitine  (mitochondrion)
   Genes: CRAT or CPT2

98. HMR 2740 (HMR_2740)
   L-Carnitine [mitochondrion] + 10Z,13Z,16Z,19Z-Docosatetraenoylcarnitine [cytosol] <-> L-Carnitine [cytosol] + 10Z,13Z,16Z,19Z-Docosatetraenoylcarnitine [mitochondrion]
   Genes: SLC22A9 or SLC22A1 or SLC25A20 or SLC25A29 or SLC22A4

99. Carnitine O-Acetyltransferase (HMR_2741), EC 2.3.1.7
   L-Carnitine + 10Z,13Z,16Z,19Z-Docosatetraenoyl Coenzyme A <-> Coenzyme A + 10Z,13Z,16Z,19Z-Docosatetraenoylcarnitine  (mitochondrion)
   Genes: CRAT or CPT2

100. HMR_2744
   L-Carnitine [cytosol] + Linoleyl Carnitine [mitochondrion] <-> L-Carnitine [mitochondrion] + Linoleyl Carnitine [cytosol]
   Genes: SLC22A9 or SLC22A1 or SLC25A20 or SLC25A29 or SLC22A4

101. HMR_2748
   L-Carnitine [cytosol] + Gamma-Linolenoylcarnitine [mitochondrion] <-> L-Carnitine [mitochondrion] + Gamma-Linolenoylcarnitine [cytosol]
   Genes: SLC22A9 or SLC22A1 or SLC25A20 or SLC25A29 or SLC22A4

102. HMR 2753 (HMR_2753)
   L-Carnitine [cytosol] + 8Z,11Z,14Z-Eicosatrienoylcarnitine [mitochondrion] <-> L-Carnitine [mitochondrion] + 8Z,11Z,14Z-Eicosatrienoylcarnitine [cytosol]
   Genes: SLC22A9 or SLC22A1 or SLC25A20 or SLC25A29 or SLC22A4

103. HMR 2760 (HMR_2760)
   L-Carnitine [cytosol] + Ocosatetraenoylcarnitine [mitochondrion] <-> Ocosatetraenoylcarnitine [cytosol] + L-Carnitine [mitochondrion]
   Genes: SLC22A9 or SLC22A1 or SLC25A20 or SLC25A29 or SLC22A4

104. HMR 2764 (HMR_2764)
   L-Carnitine [mitochondrion] + 4Z,7Z,10Z,13Z,16Z-Docosapentaenoylcarnitine [cytosol] <-> L-Carnitine [cytosol] + 4Z,7Z,10Z,13Z,16Z-Docosapentaenoylcarnitine [mitochondrion]
   Genes: SLC22A9 or SLC22A1 or SLC25A20 or SLC25A29 or SLC22A4

105. HMR 2769 (HMR_2769)
   L-Carnitine [cytosol] + 11Z,14Z-Eicosadienoylcarnitine [mitochondrion] <-> L-Carnitine [mitochondrion] + 11Z,14Z-Eicosadienoylcarnitine [cytosol]
   Genes: SLC22A9 or SLC22A1 or SLC25A20 or SLC25A29 or SLC22A4

106. Carnitine O-Acetyltransferase (HMR_2770), EC 2.3.1.7
   L-Carnitine + (11Z,14Z)-Icosadienoyl Coenzyme A <-> Coenzyme A + 11Z,14Z-Eicosadienoylcarnitine  (mitochondrion)
   Genes: CRAT or CPT2

107. HMR 2772 (HMR_2772)
   L-Carnitine [mitochondrion] + 13Z,16Z-Docosadienoylcarnitine [cytosol] <-> L-Carnitine [cytosol] + 13Z,16Z-Docosadienoylcarnitine [mitochondrion]
   Genes: SLC22A9 or SLC22A1 or SLC25A20 or SLC25A29 or SLC22A4

108. Carnitine O-Acetyltransferase (HMR_2773), EC 2.3.1.7
   L-Carnitine + 13Z,16Z-Docosadienoyl Coenzyme A <-> Proton + Coenzyme A + 13Z,16Z-Docosadienoylcarnitine  (mitochondrion)
   Genes: CRAT or CPT2

109. HMR 2775 (HMR_2775)
   L-Carnitine [mitochondrion] + 10Z,13Z,16Z-Docosatrienoylcarnitine [cytosol] <-> L-Carnitine [cytosol] + 10Z,13Z,16Z-Docosatrienoylcarnitine [mitochondrion]
   Genes: SLC22A9 or SLC22A1 or SLC25A20 or SLC25A29 or SLC22A4

110. Carnitine O-Acetyltransferase (HMR_2776), EC 2.3.1.7
   L-Carnitine + 10Z,13Z,16Z-Docosatrienoyl Coenzyme A <-> Coenzyme A + 10Z,13Z,16Z-Docosatrienoylcarnitine  (mitochondrion)
   Genes: CRAT or CPT2

111. HMR 3520 (HMR_3520)
   L-Carnitine [mitochondrion] + 4,8-Dimethylnonanoyl Carnitine [cytosol] <-> L-Carnitine [cytosol] + 4,8-Dimethylnonanoyl Carnitine [mitochondrion]

112. HMR 8418 (HMR_8418)
   L-Carnitine [mitochondrion] + 2,6 Dimethylheptanoyl Carnitine [cytosol] <-> L-Carnitine [cytosol] + 2,6 Dimethylheptanoyl Carnitine [mitochondrion]

113. Acetate Mitochondrial Transport via Proton Symport (ACt2m)
   Proton [cytosol] + Acetate [cytosol] <-> Proton [mitochondrion] + Acetate [mitochondrion]
   Evidence: PMID 10198029, 15755952

114. Adenosine Faciliated Transport in Mitochondria (ADNtm)
   Adenosine [cytosol] <-> Adenosine [mitochondrion]
   Genes: SLC29A1
   Evidence: PMID 10722669, 12838422, 14607828

115. Aldosterone Intracellular Transport (ALDSTRNtm)
   Aldosterone [cytosol] <-> Aldosterone [mitochondrion]
   Note: specific mechanism not known NJ

116. S-Adenosyl-L-Methionine Reversible Transport, Mitochondrial (AMETt2m)
   S-Adenosyl-L-Methionine [cytosol] + S-Adenosyl-L-Homocysteine [mitochondrion] <-> S-Adenosyl-L-Homocysteine [cytosol] + S-Adenosyl-L-Methionine [mitochondrion]
   Genes: SLC25A26 or SLC25A26 or SLC25A26
   Evidence: PMID 14674884
   Note: Added by RS/TV (6/17/05)

117. Diffusion of S-Adenosyl-L-Homocysteine (AHCYStd)
   S-Adenosyl-L-Homocysteine [mitochondrion] <-> S-Adenosyl-L-Homocysteine [cytosol]
   Evidence: PMID 8283303

118. Diffusion of S-Adenosyl-L-Methionine (AMETtd)
   S-Adenosyl-L-Methionine [cytosol] <-> S-Adenosyl-L-Methionine [mitochondrion]

119. L-Asparagine Transport, Mitochondrial (ASNtm)
   L-Asparagine [cytosol] -> L-Asparagine [mitochondrion]

120. ADP/ATP Transporter, Mitochondrial (ATPtm), EC 3.6.3.14
   Adenosine Diphosphate [cytosol] + Adenosine Triphosphate [mitochondrion] -> Adenosine Triphosphate [cytosol] + Adenosine Diphosphate [mitochondrion]
   Genes: SLC25A4 or SLC25A6 or SLC25A5
   Evidence: PMID 14598172

121. Beta-Alanine Reversible Mitochondrial Transport (Diffusion) (BALAtmr)
   Beta-Alanine [cytosol] <-> Beta-Alanine [mitochondrion]
   Evidence: PMID 15304357

122. (R)-3-Hydroxybutanoate Mitochondrial Transport via H+ Symport (BHBtm)
   Proton [cytosol] + (R)-3-Hydroxybutyrate [cytosol] <-> Proton [mitochondrion] + (R)-3-Hydroxybutyrate [mitochondrion]
   Evidence: PMID 3427918

123. Biotin Reversible Transport via Proton Symport, Mitochondria (BTNt2m)
   Proton [cytosol] + Biotin [cytosol] <-> Proton [mitochondrion] + Biotin [mitochondrion]
   Genes: SLC16A1
   Evidence: PMID 12949353, 15121743, 16011464

124. Butyrate Mitochondrial Transport via Proton Symport, Reversible (BUTt2m)
   Proton [cytosol] + Butyrate [cytosol] <-> Proton [mitochondrion] + Butyrate [mitochondrion]
   Genes: SLC16A1

125. Cob(II)Alamine Transport, Mitochondrial (CBL2tm)
   Cob(Ii)Alamin [cytosol] -> Cob(Ii)Alamin [mitochondrion]
   Genes: MMAA
   Evidence: PMID 12438653, 14633777, 6313022

126. Intracellular Transport (CDPDAGtm)
   Cytidine-5'-Diphosphate-Diacylglycerol [cytosol] <-> Cytidine-5'-Diphosphate-Diacylglycerol [mitochondrion]
   Note: unknown mechanism, presumed diffusion NJ

127. Choline Transport via Diffusion (Cytosol to Mitochondria) (CHLtm)
   Choline [cytosol] <-> Choline [mitochondrion]
   Evidence: PMID 10984

128. Cholesterol Intracellular Transport (CHSTEROLt1)
   Cholesterol [lysosome] <-> Cholesterol [mitochondrion]
   Genes: STARD3
   Evidence: PMID 12070139, 12370263, 12770731
   Note: specific mechanism not known, proton dependence for trans-mit transport has been suggested, however directionality and stoichiometry has not yet been elucidated. see PMID: 12770731 and others NJ. NS: transport from lysozyme to mitochondria?

129. Cholesterol Intracellular Transport (CHSTEROLt2)
   Cholesterol [endoplasmic reticulum] <-> Cholesterol [mitochondrion]
   Evidence: PMID 12370263, 12770731
   Note: specific mechanism not known, proton dependence for trans-mit transport has been suggested, however directionality and stoichiometry has not yet been elucidated. see PMID: 12770731 and others NJ

130. Cholesterol Intracellular Transport (CHSTEROLt3)
   Cholesterol [cytosol] <-> Cholesterol [mitochondrion]
   Evidence: PMID 12370263, 12770731
   Note: specific mechanism not known, proton dependence for trans-mit transport has been suggested, however directionality and stoichiometry has not yet been elucidated. see PMID: 12770731 and others NJ

131. CO2 Transport (Diffusion), Mitochondrial (CO2tm)
   Carbon Dioxide [cytosol] <-> Carbon Dioxide [mitochondrion]
   Evidence: PMID 3081508

132. Transport of Coenzyme A (COAtm)
   Coenzyme A [cytosol] <-> Coenzyme A [mitochondrion]
   Genes: SLC25A16
   Evidence: PMID 14598172
   Note: TV May not a "real" transporter, use in heart mitochondria model only

133. Cortisol Intracellular Transport (CRTSLtm)
   Cortisol [cytosol] <-> Cortisol [mitochondrion]
   Note: unknown mechanism NJ

134. Corticosterone Intracellular Transport (CRTSTRNtm)
   Corticosterone [cytosol] <-> Corticosterone [mitochondrion]
   Note: unknown mechanism NJ

135. Transport of Cyanide via Diffusion, Mitochondrial (CYANtm)
   Hydrogen Cyanide [cytosol] <-> Hydrogen Cyanide [mitochondrion]
   Note: assumed to be readily diffusible  MM

136. Cytidine Faciliated Transport in Mitochondria (CYTDtm)
   Cytidine [cytosol] <-> Cytidine [mitochondrion]
   Genes: SLC29A1
   Evidence: PMID 10722669, 12838422, 14607828

137. Lipid, Flip-Flop Intracellular Transport (DECDPtm)
   All Trans Decaprenyl Diphosphate [cytosol] <-> All Trans Decaprenyl Diphosphate [mitochondrion]
   Evidence: PMID 12840657
   Note: ubiquinone precursor, transport by "diffusion" -> actually beleived to be flip-flop mechanism (PMID: 12840657). NJ

138. Deoyguanosine Transport in Mitochondria (DGSNtm)
   Deoxyguanosine [cytosol] <-> Deoxyguanosine [mitochondrion]
   Evidence: PMID 3696164

139. Dihydrofolate Reversible Mitochondrial Transport (DHFtm)
   7,8-Dihydrofolate [cytosol] <-> 7,8-Dihydrofolate [mitochondrion]
   Evidence: PMID 11375437

140. D-Lactate Transport, Mitochondrial (D_LACtm)
   Proton [cytosol] + (R)-Lactate [cytosol] <-> Proton [mitochondrion] + (R)-Lactate [mitochondrion]
   Genes: SLC16A1

141. Transport of Dimethylglycine via Diffusion, Mitochondrial (DMGtm)
   N,N-Dimethylglycine [cytosol] <-> N,N-Dimethylglycine [mitochondrion]

142. Transport of dATP via ADP Antiport (DNDPt1m)
   Adenosine Diphosphate [mitochondrion] + Deoxyadenosine Triphosphate [cytosol] -> Adenosine Diphosphate [cytosol] + Deoxyadenosine Triphosphate [mitochondrion]
   Genes: SLC25A19
   Evidence: PMID 11226231

143. Transport of dATP via ATP Antiport (DNDPt2m)
   Adenosine Triphosphate [mitochondrion] + Deoxyadenosine Triphosphate [cytosol] -> Adenosine Triphosphate [cytosol] + Deoxyadenosine Triphosphate [mitochondrion]
   Genes: SLC25A19
   Evidence: PMID 11226231

144. Transport of dUTP via ADP Antiport (DNDPt42m)
   Adenosine Diphosphate [mitochondrion] + Deoxyuridine-5'-Triphosphate [cytosol] -> Adenosine Diphosphate [cytosol] + Deoxyuridine-5'-Triphosphate [mitochondrion]
   Genes: SLC25A19
   Evidence: PMID 11226231

145. Transport of dUTP via ATP Antiport (DNDPt43m)
   Adenosine Triphosphate [mitochondrion] + Deoxyuridine-5'-Triphosphate [cytosol] -> Adenosine Triphosphate [cytosol] + Deoxyuridine-5'-Triphosphate [mitochondrion]
   Genes: SLC25A19
   Evidence: PMID 11226231

146. Transport of dTTP via ATP Antiport (DNDPt44m)
   Adenosine Triphosphate [mitochondrion] + Deoxythymidine-5'-Triphosphate [cytosol] -> Adenosine Triphosphate [cytosol] + Deoxythymidine-5'-Triphosphate [mitochondrion]
   Genes: SLC25A19
   Evidence: PMID 11226231

147. Transport of dTTP via ADP Antiport (DNDPt45m)
   Adenosine Diphosphate [mitochondrion] + Deoxythymidine-5'-Triphosphate [cytosol] -> Adenosine Diphosphate [cytosol] + Deoxythymidine-5'-Triphosphate [mitochondrion]
   Genes: SLC25A19
   Evidence: PMID 11226231

148. Transport of dCTP via ADP Antiport (DNDPt55m)
   Adenosine Diphosphate [mitochondrion] + Deoxycytidine-5'-Triphosphate [cytosol] -> Adenosine Diphosphate [cytosol] + Deoxycytidine-5'-Triphosphate [mitochondrion]
   Genes: SLC25A19
   Evidence: PMID 11226231

149. Transport of dCTP via ATP Antiport (DNDPt56m)
   Adenosine Triphosphate [mitochondrion] + Deoxycytidine-5'-Triphosphate [cytosol] -> Adenosine Triphosphate [cytosol] + Deoxycytidine-5'-Triphosphate [mitochondrion]
   Genes: SLC25A19
   Evidence: PMID 11226231

150. Transport of dGTP via ATP Antiport (DNDPt57m)
   Adenosine Triphosphate [mitochondrion] + Deoxyguanosine-5'-Triphosphate [cytosol] -> Adenosine Triphosphate [cytosol] + Deoxyguanosine-5'-Triphosphate [mitochondrion]
   Genes: SLC25A19
   Evidence: PMID 11226231

151. Transport of dGTP via ADP Antiport (DNDPt58m)
   Adenosine Diphosphate [mitochondrion] + Deoxyguanosine-5'-Triphosphate [cytosol] -> Adenosine Diphosphate [cytosol] + Deoxyguanosine-5'-Triphosphate [mitochondrion]
   Genes: SLC25A19
   Evidence: PMID 11226231

152. Formaldehyde Transport via Diffusion, Mitochondrial (FALDtm)
   Formaldehyde [mitochondrion] <-> Formaldehyde [cytosol]

153. Transport of Iron (Fe2+), Mitochondrial (FE2tm)
   Proton [cytosol] + Iron (Fe2+) [cytosol] -> Proton [mitochondrion] + Iron (Fe2+) [mitochondrion]
   Evidence: PMID 10383398, 12755454
   Note: TDV Lange H, 1999.

154. Transport of Formate, Mitochondrial (FORt2m)
   Formate [mitochondrion] <-> Formate [cytosol]

155. Fumarate:Sulfite Antiport, Mitochondrial (FUMSO3tm)
   Sulfite [mitochondrion] + Fumarate [cytosol] <-> Sulfite [cytosol] + Fumarate [mitochondrion]
   Genes: SLC25A10
   Evidence: PMID 14598172, 4441366

156. Fumarate:Sulfate Antiport, Mitochondrial (FUMSO4tm)
   Fumarate [cytosol] + Sulfate [mitochondrion] <-> Fumarate [mitochondrion] + Sulfate [cytosol]
   Genes: SLC25A10
   Evidence: PMID 14598172, 4441366